Complex: ATP10A-CDC50A P4-ATPase complex
Organism: Homo sapiens
Complex Portal accession: CPX-6307
Also called: Class 5 flippase complex; ATP10A-CDC50A flippase complex
Assembly: Heterodimer

A membrane pump which actively translocates, or flips, phospholipids across cell membranes from the exoplasmic to the cytoplasmic leaflet of the lipid bilayer. This generates and maintains membrane lipid asymmetry, a property essential for a wide variety of cellular processes such as vesicle budding and intracellular vesicle trafficking. Transport is accomplished by cyclic changes between two main enzyme conformations, during which the AT10A ATPase is phosphorylated by ATP at a conserved aspartate residue (Asp-427) and subsequently dephosphorylated. CDC50 proteins are required for transport of P4‐ATPases from the endoplasmic reticulum to their final destinations and may also affect the catalytic cycle of the complex. Preferentially transports phosphatidylcholine and glucosylceramide in the plasma membrane. Plays a role in determining cell shape and size and cell adhesion.

Properties: ATP-dependent phosphorylation induces a large rotational movement of the actuator domain of the ATPase around the phosphorylation site in the phosphorylation domain. This is accompanied by lateral shifts of the first and second transmembrane helices, thereby allowing phospholipid binding. The phospholipid head group passes through the hydrophilic cleft, while the acyl chain is exposed toward the lipid environment.

Gene Ontology: plasma membrane (GO:0005886); ATP binding (GO:0005524); ATPase activity (GO:0016887); phospholipid-translocating ATPase complex (GO:1990531); phosphatidylcholine flippase activity (GO:0140345); glycosylceramide flippase activity (GO:0140351)

Components:
1. ATP10A (Phospholipid-transporting ATPase VA, UniProt O60312), 1 copy
2. CDC50A (Cell cycle control protein 50A, UniProt Q9NV96), 1 copy

EC: 7.6.2.1
Rhea reactions: RHEA:38567
Evidence: physical interaction evidence used in manual assertion (ECO:0000353); intact:EBI-26444362
References: PMID 20961850, PMID 27458383, PMID 30509129, PMID 25947375, PMID 30530492, PMID 26567335